Prephenate biosynthesis in Buchnera aphidicola subsp. Schizaphis graminum (strain Sg)

Class: Metabolic intermediate biosynthesis

Sub-pathway: prephenate from chorismate
Step 1 of 1: Bifunctional chorismate mutase/prephenate dehydratase, gene pheA (BUsg_379), UniProt Q8K9F8, EC 5.4.99.5, 4.2.1.51
  chorismate = prephenate [RHEA:13897]
  prephenate + H(+) = 3-phenylpyruvate + CO2 + H2O [RHEA:21648]
  Location: Cytoplasm
  Function: Catalyzes the Claisen rearrangement of chorismate to prephenate and the decarboxylation/dehydration of prephenate to phenylpyruvate.
  Evidence for the pathway: by similarity
